Caption: Regulation and function of sphingosine kinase-1 (SK1). (A) The diagram depicts some of the negative and positive regulators of SK1 activity and the synthesis and location of the SK1/S1P pathway either present in the heart or derived experimentally. A key feature of this pathway is the conversion of the ubiquitous membrane lipid sphingomyelin by several sphingomyelinases manufactured intracellularly that act both at the membrane level and extracellularly. This results in the generation of ceramide that is deacylated by neutral ceramidase, yielding sphingosine, which is then converted to sphingosine-1-phosphate (S1P) by the action of SK1. (B) A second isoform of SK (SK2) is also responsible for S1P generation. The location of S1P generation within the cell may determine its effect, but the outcomes of such location-based effects have not been determined. The recycling pathway for the conversion of sphingosine into pro-apoptotic ceramide is dependent on SK2, acting in concert with S1P phosphohydrolase 1. As shown in the figure, SK2 (like SK1) is activated by ERK 1/2 and is also responsible for phosphorylation of the immunomodulator FTY720. SK2 resides in the nucleus and its export is dependent on the activity of protein kinase D.
Paper: Sphingosine kinase regulation and cardioprotection. Joel S. Karliner. Cardiovasc Res. 2009 May 1;82(2):184-192. PMC2721648, F1
Pathway figure: Regulation and function of sphingosine kinase-1 (SK1)
